Organism: Schizosaccharomyces pombe
Source: Gene Ontology annotations (PomBase)

Repressed targets (1):
- tef5 (SPCC1450.04), translation elongation factor 1 subunit beta: target of guanyl nucleotide exchange factor inhibitor activity, orthology, PMID 25635048

Protein: tma19
Regulator gene: SPAC1F12.02c, translationally-controlled tumor protein
